One subsystem of OptFlux repository model Arabidopsis_core_model, a genome-scale metabolic model of Arabidopsis thaliana: 3 reactions and 7 genes.

reaction | equation | compartment | EC | gene rule | PMID
Pyr dehydrogenase | Pyruvate + ThPP, Thiamine pyrophosphate + H+, proton → 2-(alpha-Hydroxyethyl)thiamine diphosphate + CO2, carbon dioxide | mitochondrion | 2.2.1.6, 1.2.4.1 | 2*(E1 ALPHA [AT1G59900]) and 2*(MAB1 [AT5G50850]) | -
Pyr dehydrogenase | 2-(alpha-Hydroxyethyl)thiamine diphosphate + Lipoamide → ThPP, Thiamine pyrophosphate + Acetyldihydrolipoamide | mitochondrion | 1.2.4.1 | 2*(E1 ALPHA [AT1G59900]) and 2*(MAB1 [AT5G50850]) | -
DHL acetyltransferase | Acetyldihydrolipoamide + Coenzyme A → Acetyl-Coenzyme A + Dihydrolipoamide | mitochondrion | 2.3.1.12 | 3*(LTA3 [AT3G52200] or AT3G13930 or AT1G54220) | -

Genes: 2*, E1 ALPHA, MAB1, 3*, LTA3, AT3G13930, AT1G54220

Subsystem: pyruvate decarboxylation